Relations of Homo sapiens (+)-7-isojasmonate in HumanCyc, through Pathway Commons
The pairs below are inferred automatically from reactions and complexes. Any citations are for those, not for the pair itself.

(+)-7-isojasmonate is used to produce jasmonate(1-).